Signed signalling graph, receptors to effectors. Organism: Homo sapiens.

- GZMB activates (+) CASP7; CASP3; BID; CASP8
- GZMB inhibits (-) TUBA1B; MCL1; DFFA; LMNA; PARP2
- MCL1 activates (+) Apoptosis
- CTSC (any of CTSC, CTSB, CTSD, CTSH, CTSK, CTSL, CTSV, CTSO, CTSS, CTSW, CTSZ, CTSF) activates (+) BID
- CTSC (any of CTSC, CTSB, CTSD, CTSH, CTSK, CTSL, CTSV, CTSO, CTSS, CTSW, CTSZ, CTSF) inhibits (-) BIRC2; BCL2L1; BCL2
- CFLAR inhibits (-) CASP8; CASP10
- TRAF2 activates (+) MAP3K14; DAB2IP
- DAB2IP activates (+) MAP3K5
- MAP3K14 activates (+) CHUK
- BBC3 inhibits (-) BCL2L1; BCL2
- PMAIP1 inhibits (-) BCL2L1; BCL2
- CASP2 PIDD1 activates (+) BID
- BID activates (+) BAX; BAK1
- MCL1 inhibits (-) BCL2L11
- BCL2L11 activates (+) BAX
- BCL2L11 inhibits (-) BCL2L1; BCL2
- APAF1 CYCS activates (+) CASP9
- IL3 activates (+) CSF2RB
- CSF2RB (any of CSF2RB, IL3RA) activates (+) HRAS; PIK3R5
- NGF activates (+) NTRK1
- NTRK1 activates (+) HRAS; PIK3R5
- PIK3R5 (any of PIK3R5, PIK3CA, PIK3CB, PIK3CD, PIK3CG, PIK3R1, PIK3R2, PIK3R3) activates (+) 1-phosphatidyl-1D-myo-inositol 3,4,5-trisphosphate
- 1-phosphatidyl-1D-myo-inositol 3,4,5-trisphosphate activates (+) PDPK1
- PDPK1 activates (+) AKT3
- AKT3 (any of AKT3, AKT1, AKT2) activates (+) CHUK
- AKT3 (any of AKT3, AKT1, AKT2) inhibits (-) BAD
- CHUK (any of CHUK, IKBKB, IKBKG) activates (+) NFKBIA
- NFKBIA activates (+) NFKB1
- NFKB1 (any of NFKB1, RELA) activates (+) BIRC2; BCL2L1; PTPN13; CFLAR; GADD45G; BCL2A1; TRAF1
- TRAF1 (any of TRAF1, TRAF2) activates (+) Apoptosis
- BCL2A1 activates (+) Apoptosis
- GADD45G (any of GADD45G, GADD45A, GADD45B) activates (+) Apoptosis / Growth arrest
- CFLAR activates (+) Apoptosis
- BCL2L1 activates (+) Apoptosis
- BIRC2 (any of BIRC2, BIRC3, XIAP, BIRC5) activates (+) Apoptosis
- HRAS (any of HRAS, KRAS, NRAS) activates (+) RAF1
- RAF1 activates (+) MAP2K1
- MAP2K1 (any of MAP2K1, MAP2K2) activates (+) MAPK1
- MAPK1 (any of MAPK1, MAPK3) activates (+) BCL2
- BCL2 activates (+) Apoptosis
- TNF activates (+) TNFRSF1A
- TNFRSF1A activates (+) TRAF2 RIPK1 TRADD; FADD TRADD
- FADD TRADD activates (+) CASP8; CASP10
- TRAF2 RIPK1 TRADD activates (+) Apoptosis / Necrosis
- TNFSF10 activates (+) TNFRSF10D
- TNFRSF10D (any of TNFRSF10D, TNFRSF10C, TNFRSF10B, TNFRSF10A) activates (+) FADD
- FASLG activates (+) FAS
- FAS activates (+) FADD; DAXX
- DAXX activates (+) MAP3K5
- FADD activates (+) CASP8; CASP10
- CASP10 activates (+) Apoptosis
- CASP8 activates (+) CASP7; CASP3; CASP6
- ATM activates (+) TP53
- TP53 activates (+) PIDD1; BAX; BAK1; BID; PMAIP1; BBC3; APAF1; TP53AIP1; FAS; TNFRSF10D
- TNFRSF10D (any of TNFRSF10D, TNFRSF10C, TNFRSF10B, TNFRSF10A) activates (+) Apoptosis
- FAS activates (+) Apoptosis
- TP53AIP1 activates (+) Apoptosis
- APAF1 activates (+) Apoptosis
- BBC3 activates (+) Apoptosis
- PMAIP1 activates (+) Apoptosis
- BAK1 activates (+) Apoptosis
- BAX activates (+) Apoptosis
- PIDD1 activates (+) Apoptosis
- DIABLO inhibits (-) BIRC2
- SEPT4 inhibits (-) BIRC2
- HTRA2 inhibits (-) BIRC2
- BIRC2 (any of BIRC2, BIRC3, XIAP, BIRC5) inhibits (-) CASP9; CASP7; CASP3
- CASP9 activates (+) CASP7; CASP3; CASP6
- CASP9 inhibits (-) PARP2
- CASP6 inhibits (-) ACTB; LMNA
- TRAF2 ERN1 activates (+) MAP3K5
- MAP3K5 activates (+) MAPK8
- MAPK8 (any of MAPK8, MAPK9, MAPK10) activates (+) BAD; JUN; FOS; BID
- MAPK8 (any of MAPK8, MAPK9, MAPK10) inhibits (-) BCL2L1; BCL2
- FOS activates (+) HRK; TP53; FAS; FASLG; BCL2L11
- JUN activates (+) HRK; TP53; FAS; FASLG; BCL2L11
- BCL2L11 activates (+) Apoptosis
- FASLG activates (+) Apoptosis
- TP53 activates (+) Apoptosis
- HRK activates (+) Apoptosis
- BAD inhibits (-) BCL2
- calcium atom activates (+) CAPN1
- CAPN1 (any of CAPN1, CAPN2) activates (+) CASP12
- CASP12 activates (+) CASP7; CASP3
- CASP3 inhibits (-) ACTB; DFFA; SPTA1; PARP2
- SPTA1 (any of SPTA1, SPTAN1) activates (+) Cell shape
- DFFA activates (+) Apoptosis
- CASP7 inhibits (-) ACTB; PARP2
- PARP2 (any of PARP2, PARP3, PARP1, PARP4) activates (+) DNA damage
- EIF2AK3 activates (+) EIF2S1
- EIF2S1 activates (+) ATF4
- ATF4 activates (+) DDIT3
- DDIT3 inhibits (-) BCL2L1; BCL2
- BCL2 inhibits (-) BAX; BAK1
- BCL2L1 inhibits (-) BAX; BAK1

Genes (133): ACTB, ACTG1, AKT1, AKT2, AKT3, APAF1, ATF4, ATM, BAD, BAK1, BAX, BBC3, BCL2, BCL2A1, BCL2L1, BCL2L11, BID, BIRC2, BIRC3, BIRC5, CAPN1, CAPN2, CASP10, CASP12, CASP2, CASP3, CASP6, CASP7, CASP8, CASP9, CFLAR, CHUK, CSF2RB, CTSB, CTSC, CTSD, CTSF, CTSH, CTSK, CTSL, CTSO, CTSS, CTSV, CTSW, CTSZ, CYCS, DAB2IP, DAXX, DDIT3, DFFA, DIABLO, EIF2AK3, EIF2S1, ERN1, FADD, FAS, FASLG, FOS, GADD45A, GADD45B, GADD45G, GZMB, HRAS, HRK, HTRA2, IKBKB, IKBKG, IL3, IL3RA, JUN, KRAS, LMNA, LMNB1, LMNB2, MAP2K1, MAP2K2, MAP3K14, MAP3K5, MAPK1, MAPK10, MAPK3, MAPK8, MAPK9, MCL1, NFKB1, NFKBIA, NGF, NRAS, NTRK1, PARP1, PARP2, PARP3, PARP4, PDPK1, PIDD1, PIK3CA, PIK3CB, PIK3CD, PIK3CG, PIK3R1, PIK3R2, PIK3R3, PIK3R5, PMAIP1, PTPN13, RAF1, RELA, RIPK1, SEPTIN4, SPTA1, SPTAN1, TNF, TNFRSF10A, TNFRSF10B, TNFRSF10C, TNFRSF10D, TNFRSF1A, TNFSF10, TP53, TP53AIP1, TRADD, TRAF1, TRAF2, TUBA1A, TUBA1B, TUBA1C, TUBA3C, TUBA3D, TUBA3E, TUBA4A, TUBA8, TUBAL3, XIAP

Pathway: Apoptosis